Pathways involved in sugar fermentation via glycolysis to lactate and/or other acids and biosynthesis of EPS in L
Engineering of Carbon Distribution between Glycolysis and Sugar Nucleotide Biosynthesis in Lactococcus lactis. Ingeborg C. Boels, et al. Appl Environ Microbiol. 2003 Feb;69(2):1129-1135. PMC143634, FIG. 1

Schematic representation of pathways involved in sugar fermentation via glycolysis to lactate and/or other acids and biosynthesis of EPS in L. lactis. Glucose and lactose are transported via phosphotranseferase systems. The following enzymes are involved: Glk, Pgi, Pfk, Gap (glyceraldehyde 3-phosphate dehydrogenase), LacABCD (tagatose-6-phosphate pathway), Pyk (pyruvate kinase), Ldh (lactate dehydrogenase), Pgm, GalU (UDP-glucose pyrophosphorylase), GalE (UDP-galactose epimerase), Rfb (dTDP-rhamnose biosynthetic system consisting of RfbA and glucose-1P thymidylyltransferase), RfbB (dTDP-glucose-4,6 dehydratase), RfbC (dTDP-4-keto-6-deoxy-D-glucose-3,5 epimerase), and RfbD (dTDP-4-keto-L-rhamnose reductase).
